E3 ubiquitin ligase: Smurf1 (SMAD specific E3 ubiquitin protein ligase 1)
Species: Mus musculus
Database: UbiBrowser, known E3 ligase substrates
Description: E3 family: HECT

Substrates (7):
- Map3k2 (mitogen-activated protein kinase kinase kinase 2): PMID 22199232
- Rhoa (ras homolog family member A): PMID 22199232
- Runx2 (runt related transcription factor 2): PMID 22199232
- Smad1 (SMAD family member 1): PMID 22199232
- Smad5 (SMAD family member 5): PMID 22199232
- Traf3 (TNF receptor-associated factor 3): Importantly, RNA virus infection promotes the binding of Smurf1 to MAVS, TRAF3 and TRAF6, which leads to ubiquitination-dependent degradation of every component of the MAVS/TRAF3/TRAF6 signalosome and subsequent potent inhibition of IFNs production; PMID 29734366
- Traf3ip2 (TRAF3 interacting protein 2): We demonstrate that SMURF1 ubiquitin ligase activity is essential for TRAF3IP2 ubiquitination and activation of NF-kappaB-mediate beta-cell apoptosis; PMID 34183666
